Reaction: S-adenosyl-L-homocysteine (MNXM1102167) + H(+) (MNXM1) + guaiacol (MNXM731226) = S-adenosyl-L-methionine (MNXM1363767) + catechol (MNXM731896)
Mass and charge balanced.
Compounds:
- S-adenosyl-L-homocysteine (MNXM1102167; chebi:57856), C14H20N6O5S, charge 0, SMILES NC1=NC=NC2=C1N=CN2[C@@H]1O[C@H](CSCC[C@H]([NH3+])C(=O)[O-])[C@@H](O)[C@H]1O
- H(+) (MNXM1; mnx:PROTON), H, charge 1, SMILES [H+]
- guaiacol (MNXM731226; chebi:28591), C7H8O2, charge 0, SMILES COC1=CC=CC=C1O
- S-adenosyl-L-methionine (MNXM1363767; chebi:59789), C15H23N6O5S, charge 1, SMILES C[S+](CC[C@H]([NH3+])C(=O)[O-])C[C@H]1O[C@@H](N2C=NC3=C2N=CN=C3N)[C@H](O)[C@@H]1O
- catechol (MNXM731896; chebi:18135), C6H6O2, charge 0, SMILES OC1=CC=CC=C1O

The same reaction in each source database:
- KEGG: S-Adenosyl-L-methionine + Catechol <=> S-Adenosyl-L-homocysteine + o-Methoxyphenol
- KEGG: S-Adenosyl-L-methionine + Catechol <=> S-Adenosyl-L-homocysteine + Guaiacol
- MetaCyc: S-adenosyl-L-methionine + catechol => guaiacol + S-adenosyl-L-homocysteine + H+
- Rhea: catechol + S-adenosyl-L-methionine = guaiacol + S-adenosyl-L-homocysteine + H(+)
- ModelSEED: S-Adenosyl-L-methionine + Catechol = S-Adenosyl-homocysteine + H+ + Guaiacol

Names: S-adenosyl-L-methionine:catechol O-methyltransferase; catecho O-methyltransferase; S-Adenosyl-L-methionine:catechol O-methyltransferase; R00827; catechol O-methyltransferase
EC numbers: 2.1.1.6 (catechol O-methyltransferase)
Source identifiers: KEGG R00827, KEGG R07330, MetaCyc RXN18C3-60, Rhea 72243, ModelSEED rxn00596
MetaNetX MNXR197805
